Organism: Brucella canis (strain ATCC 23365 / NCTC 10854 / RM-666)

Member: Ubiquinone/menaquinone biosynthesis C-methyltransferase UbiE, gene ubiE (BCAN_B1088), UniProt A9MCZ2, EC 2.1.1.163, 2.1.1.201
  a 2-demethylmenaquinol + S-adenosyl-L-methionine = a menaquinol + S-adenosyl-L-homocysteine + H(+) [RHEA:42640]
  a 2-methoxy-6-(all-trans-polyprenyl)benzene-1,4-diol + S-adenosyl-L-methionine = a 5-methoxy-2-methyl-3-(all-trans-polyprenyl)benzene-1,4-diol + S-adenosyl-L-homocysteine + H(+) [RHEA:28286]
  Function: Methyltransferase required for the conversion of demethylmenaquinol (DMKH2) to menaquinol (MKH2) and the conversion of 2-polyprenyl-6-methoxy-1,4-benzoquinol (DDMQH2) to 2-polyprenyl-3-methyl-6-methoxy-1,4-benzoquinol (DMQH2).
  Evidence for the pathway: by sequence model
Member: Ubiquinone biosynthesis O-methyltransferase, gene ubiG (BCAN_A1916), UniProt A9M8K8, EC 2.1.1.222, 2.1.1.64
  a 3-demethylubiquinol + S-adenosyl-L-methionine = a ubiquinol + S-adenosyl-L-homocysteine + H(+) [RHEA:44380]
  a 3-(all-trans-polyprenyl)benzene-1,2-diol + S-adenosyl-L-methionine = a 2-methoxy-6-(all-trans-polyprenyl)phenol + S-adenosyl-L-homocysteine + H(+) [RHEA:31411]
  Function: O-methyltransferase that catalyzes the 2 O-methylation steps in the ubiquinone biosynthetic pathway.
  Evidence for the pathway: by sequence model

Pathway: ubiquinone biosynthesis (cofactor biosynthesis) in Brucella canis (strain ATCC 23365 / NCTC 10854 / RM-666).
